Caption: Visualization of S. aureus peptidoglycan metabolic pathway. Node colours correspond to fold changes of differentially expressed genes 40 min after treatment with 4 μg/ml of fosfomycin (red - upregulated, green - downregulated, grey - genes not differentially expressed). Metabolites are represented by grey-shaded nodes without the plus sign on the connecting arcs.
Paper: Revealing fosfomycin primary effect on Staphylococcus aureus transcriptome: modulation of cell envelope biosynthesis and phosphoenolpyruvate induced starvation. Marko Petek, et al. BMC Microbiol. 2010;10:159-159. PMC2887449, F5
Pathway figure: Visualization of S
